ATP8A1
Organism: Homo sapiens

Complexes listed under this subunit:
1. ATP8A1-CDC50B P4-ATPase complex: CDC50B, ATP8A1 [ComplexPortal; PMID 30509129, 26567335, 31416931, 14755292, 27458383, 25315773, 20961850]